# Geranylgeranyl pyrophosphate synthase (gene GGPS1, UniProt O95749, HMDBP00931, locus 1q43); also called Dimethylallyltranstransferase, Farnesyltranstransferase, GGPP synthase, GGPPSase, Geranylgeranyl diphosphate synthase, Geranyltranstransferase, (2E,6E)-farnesyl diphosphate synthase, Farnesyl diphosphate synthase

Organism: Homo sapiens
Type: enzyme
EC: 2.5.1.-, 2.5.1.1, 2.5.1.29, 2.5.1.10
Location: Cytoplasm
General function: Involved in isoprenoid biosynthetic process
Specific function: Catalyzes the trans-addition of the three molecules of IPP onto DMAPP to form geranylgeranyl pyrophosphate, an important precursor of carotenoids and geranylated proteins.
Domains: polyprenyl_synt (PF00348)

## Reactions
reaction R01658 (experimental data)
reaction R02003 (experimental data)
reaction R02061 (experimental data)

## Pathways
Alendronate Action Pathway (SMP00095); Atorvastatin Action Pathway (SMP00131); Cerivastatin Action Pathway (SMP00111); CHILD Syndrome (SMP00387); Cholesteryl ester storage disease (SMP00508); Chondrodysplasia Punctata II, X Linked Dominant (CDPX2) (SMP00388); Desmosterolosis (SMP00386); farnesyl diphosphate biosynthesis; Fluvastatin Action Pathway (SMP00119); geranyl diphosphate biosynthesis; geranylgeranyl diphosphate biosynthesis; Hyper-IgD syndrome (SMP00509); Hypercholesterolemia (SMP00209); Ibandronate Action Pathway (SMP00079); Lovastatin Action Pathway (SMP00099); Lysosomal Acid Lipase Deficiency (Wolman Disease) (SMP00319); Mevalonic aciduria (SMP00510); Pamidronate Action Pathway (SMP00117); Pravastatin Action Pathway (SMP00089); Risedronate Action Pathway (SMP00112); Rosuvastatin Action Pathway (SMP00092); Simvastatin Action Pathway (SMP00082); Smith-Lemli-Opitz Syndrome (SLOS) (SMP00389); Steroid Biosynthesis (SMP00023); Terpenoid backbone biosynthesis (map00900); Wolman disease (SMP00511); Zoledronate Action Pathway (SMP00107)

## Associated metabolites
Isopentenyl pyrophosphate; Geranyl-PP (PMID 10592235); Farnesyl pyrophosphate; Geranylgeranyl-PP; Dimethylallylpyrophosphate; Pyrophosphate; Phosphate; Zoledronate (PMID 17535895)

## Gene Ontology
Biological process: cholesterol biosynthetic process; farnesyl diphosphate biosynthetic process; geranyl diphosphate biosynthetic process; geranylgeranyl diphosphate biosynthetic process; isoprenoid metabolic process
Cellular component: cytosol
Molecular function: metal ion binding; farnesyltranstransferase activity; dimethylallyltranstransferase activity; geranyltranstransferase activity
Process: metabolic process; primary metabolic process; lipid metabolic process; cellular lipid metabolic process; isoprenoid metabolic process; isoprenoid biosynthetic process

## References
PMID 15489334, PMID 10931946, PMID 16710414, PMID 19608861, PMID 9741684, PMID 10026212, PMID 10101267, PMID 16698791